Possible Homo sapiens genes, matched automatically to the figure's text: BLVRA, SULT1E1, SULT2A1, FGF21, CYP7A1, CYP8B1, HNF4A, MAT1A, CYP27A1, MTR, MTHFR, BHMT, CYP7B1, CBS, CTH, GCA, CSAD, BAS, FGF19

Caption: Mechanistic illustration of the effect of alcohol on the dysregulation of genes involving several metabolic pathways leading to alterations in serum metabolomic profiles. The levels of taurine‐conjugated BAs (TCA, TCDCA, and TUDCA) are markedly increased compared to glycine‐conjugated forms (GCA, GCDCA, and GUDCA) in patients with AC. This is associated with an increase in hepatic CYP7B1 expression in the BA synthesis pathway and taurine content secondary to the dysregulation of homocysteine metabolism. Increased levels of GCDCA, TCDCA, GCA, and TCA are positively correlated with disease progression from Child‐Pugh A to C and MELD scores, whereas GCDCA, GCA, and GUDCA are better predictors following alcohol abstinence. Alcohol also inhibits the expression of several nuclear receptors, such as FXR, HNF4α, LXR, and PXR, and affects the serum levels of FGF19, FGF21, and GLP‐1. An increase in the by‐product of heme metabolism in the serum is associated with the induction of BVRA, whereas the inhibition of genes related to sulfuration, such as SULT1E1 and SULT2A1, leads to a reduction in serum‐sulfated steroids. Abbreviations: AHCY, adenosylhomocysteinase; BHMT, betaine‐homocysteine S‐methyltransferase; CBS, cystathionine‐beta‐synthase; CDO, cysteine dioxygenase; CTH, cystathionine gamma‐lyase; DNMT, DNA methyltransferase; GNMT, glycine N‐methyltransferase; MTHFR, methylenetetrahydrofolate reductase; N5‐MTHF, N5‐methyltetrahydrofolate; PEMT, phosphatidylethanolamine methyltransferase; SAH, S‐adenosylhomocysteine; SAM, S‐adenosylmethionine; THF, tetrahydrofolate.
Paper: Serum Metabolomic Profiling Identifies Key Metabolic Signatures Associated With Pathogenesis of Alcoholic Liver Disease in Humans. Zhihong Yang, et al. Hepatol Commun. 2019 Apr;3(4):542-557. PMC6442705, Figure 7
Pathway figure: Mechanistic illustration of the effect of alcohol on the dysregulation of genes involving several metabolic pathways leading to alterations in serum metabolomic profiles
